Pathway figure: Redox regulation and intracellular function with resulting immune signaling of HMGB1
Paper: The redox-sensitive protein HMGB1: intracellular and extracellular roles. Man Sup Kwak, et al. Exp Mol Med. 2026 Feb;58(2). PMC12992810, F3
Candidate Homo sapiens genes, from OCR of the figure and alias matching: PRX, JAK2, STAT3, HMGB1, STAT6

Caption: a, Schematic of redox-dependent transitions of HMGB1 in the nucleus. Under oxidative conditions, PrxI/II oxidize HMGB1 via thiol–disulfide exchange, generating Ds-HMGB1 (Cys23–Cys45). The Trx system (Trx/TrxR) restores Re-HMGB1. In the presence of excessive ROS, Cys23, Cys45 and Cys106 of HMGB1 are oxidized to sulfonic acid (–SO3H), leading to immune tolerance. Alternatively, the Cys106–Cys106 intermolecular disulfide bond forms Di-HMGB1 with enhanced proinflammatory properties. b, Cellular functions of HMGB1 redox isoforms. In the nucleus, HMGB1 acts as a DNA chaperone and regulates oxidative stress responses. Under excessive ROS, HMGB1 absence leads to DNA damage and cell death, while its presence promotes genome stability. HMGB1 modulates PD-L1 expression via the JAK2–STAT3 pathway and influences STING-mediated signaling through TRIM30α, promoting senescence (via p21) autophagy (Re-HMGB1 via Beclin-1–Bcl-2 complex disruption), and mitochondrial homeostasis. HMGB1 also exhibits chaperone-like activity in preventing PolyQ aggregation. Extracellular release occurs via secretory lysosomes, autophagy-mediated pathways or passive release
